Vmn1r25 (MGI:MGI:2148529)
Organism: Mus musculus
Type: Gene Ontology causal activity model

Annotated activities:
- Vmn1r25 acts causally upstream of or within sensory perception of chemical stimulus [PMID 11116090]
- Vmn1r25 has signaling receptor activity [PMID 11116090]